Organism: Oryctolagus cuniculus
Source: CORUM 5.0

Subunits:
- TNNC2
- TNNI2
- TNNT3

Complex: Troponin complex